One subsystem of iNF517, a genome-scale metabolic model of Lactococcus lactis subsp. cremoris MG1363: 7 reactions and 13 genes.

1. L-lactate dehydrogenase, EC 1.1.1.27
   L-Lactate + NAD+ <=> H+ + NADH + Pyruvate  (cytosol)
   Genes: ldh or LLMG_RS07210 or LLMG_RS05690
   Rhea 23447, 23445; KEGG R00703; MetaNetX MNXR101040

2. Pyruvate carboxylase, EC 6.4.1.1
   ATP + Bicarbonate + Pyruvate => ADP + H+ + Oxaloacetate + Phosphate  (cytosol)
   Genes: LLMG_RS03310
   Rhea 20847, 20844; KEGG R00344; MetaNetX MNXR102391

3. Pyruvate formate lyase, EC 2.3.1.54
   CoA + Pyruvate <=> Acetyl-CoA + Formate  (cytosol)
   Genes: LLMG_RS03285 and pflA
   Rhea 11847, 11845; KEGG R00212; MetaNetX MNXR102514

4. Phosphotransacetylase, EC 2.3.1.8
   Acetyl-CoA + Phosphate <=> Acetyl phosphate + CoA  (cytosol)
   Genes: eutD
   Rhea 19521, 19523; KEGG R00230; MetaNetX MNXR103319

5. Pyruvate oxidase
   H+ + O2 + Phosphate + Pyruvate => Acetyl phosphate + CO2 + Hydrogen peroxide  (cytosol)
   Genes: LLMG_RS11635

6. Pyruvate dehydrogenase, EC 1.8.1.4, 1.2.1.51, 1.2.4.1, 2.3.1.12
   CoA + NAD+ + Pyruvate => Acetyl-CoA + CO2 + NADH  (cytosol)
   Genes: (LLMG_RS00400 and LLMG_RS00405) and LLMG_RS00395 and LLMG_RS00390
   Rhea 28043, 28045; KEGG R00209; MetaNetX MNXR102425 Closed in the default model.

7. Pyruvate kinase, EC 2.7.1.40
   ADP + H+ + Phosphoenolpyruvate => ATP + Pyruvate  (cytosol)
   Genes: LLMG_RS05685
   Rhea 18160, 18159; KEGG R00200; MetaNetX MNXR103371

Subsystem: Pyruvate metabolism